3-(methylsulfanyl)propanoate + ATP + CoA = 3-(methylsulfanyl)propanoyl-CoA + ADP + phosphate
Rhea reaction RHEA:87571

Left side:
- 3-(methylsulfanyl)propanoate [3-(methylthio)propionate]: CHEBI:49016; formula C4H7O2S, charge -1; SMILES CSCCC(=O)[O-]
- ATP [ATP(4−)]: CHEBI:30616; formula C10H12N5O13P3, charge -4; SMILES Nc1ncnc2c1ncn2[C@@H]1O[C@H](COP(=O)([O-])OP(=O)([O-])OP(=O)([O-])[O-])[C@@H](O)[C@H]1O
- CoA [coenzyme A(4−)]: CHEBI:57287; formula C21H32N7O16P3S, charge -4; SMILES CC(C)(COP(=O)([O-])OP(=O)([O-])OC[C@H]1O[C@@H](n2cnc3c(N)ncnc32)[C@H](O)[C@@H]1OP(=O)([O-])[O-])[C@@H](O)C(=O)NCCC(=O)NCCS
Right side:
- 3-(methylsulfanyl)propanoyl-CoA [3-(methylthio)propanoyl-CoA(4−)]: CHEBI:82815; formula C25H38N7O17P3S2, charge -4; SMILES CSCCC(=O)SCCNC(=O)CCNC(=O)[C@H](O)C(C)(C)COP(=O)([O-])OP(=O)([O-])OC[C@H]1O[C@@H](n2cnc3c(N)ncnc32)[C@H](O)[C@@H]1OP(=O)([O-])[O-]
- ADP [ADP(3−)]: CHEBI:456216; formula C10H12N5O10P2, charge -3; SMILES Nc1ncnc2c1ncn2[C@@H]1O[C@H](COP(=O)([O-])OP(=O)([O-])[O-])[C@@H](O)[C@H]1O
- phosphate [hydrogenphosphate]: CHEBI:43474; formula HO4P, charge -2; SMILES O=P([O-])([O-])O
Status: approved, chemically balanced.

Enzymes curated in Swiss-Prot (4 proteins, 1 organisms):
- Thermococcus kodakarensis (strain ATCC BAA-918 / JCM 12380 / KOD1) (Pyrococcus kodakaraensis (strain KOD1)): TK1880, Succinate--CoA ligase [ADP-forming] subunit alpha (Q5JEN7; experimental; PMID:17640871); TK0139, Acyl-CoA synthetase [ADP-forming] II subunit alpha (Q5JFH7; experimental; PMID:17640871); TK0944, Acyl-CoA synthetase [ADP-forming] III subunit alpha (Q5JIA8; experimental; PMID:24163338); TK0943, Acyl-CoA synthetase [ADP-forming] subunit beta (Q5JIA9; experimental; PMID:17640871, PMID:24163338)

Literature: PMID:24163338
